Reaction class: N0-N3a:*-C3b:*-*
KEGG reaction class RC02811 (atom-type changes at the reaction centre, the different atoms and the matched atoms)

## Substrate-product pairs
* Ammonia / Nitrile

## Reactions
* Nitrile + 2 H2O <=> Carboxylate + Ammonia (R00540)

## Pathways
* Nitrogen metabolism (rn00910)
* Metabolic pathways (rn01100)

## Orthologs
* nitrilase [EC:3.5.5.1] (K01501)
